Candidate Homo sapiens genes, from OCR of the figure and alias matching: PRKAG1, PRKAB2, PRKAA2, CHPT1, PRKAB1, PRKAA1, HMGCR, HSPE1, FAS, PRKAG3, PRKAG2, CD36

Caption: Schematic diagram showing protective signaling of EPF in livers of HFD-fed mice. The → indicates activation or induction, and ┤indicates inhibition or blockade
Paper: Flavonoid-Rich Extract of Paulownia fortunei Flowers Attenuates Diet-Induced Hyperlipidemia, Hepatic Steatosis and Insulin Resistance in Obesity Mice by AMPK Pathway. Chanmin Liu, et al. Nutrients. 2017 Sep;9(9):959. PMC5622719, Figure 7
Pathway figure: Schematic diagram showing protective signaling of EPF in livers of HFD-fed mice
